coenzyme A:glutathione-disulfide oxidoreductase
KEGG reaction R01111

[Equation]
CoA + Glutathione disulfide <=> CoA-glutathione + Glutathione

[Compounds]
* CoA (C00010, C21H36N7O16P3S)
* Glutathione (C00051, C10H17N3O6S)
* Glutathione disulfide (C00127, C20H32N6O12S2)
* CoA-glutathione (C00920, C31H51N10O22P3S2)

[Substrate-product pairs]
* CoA / CoA-glutathione (RC00011)
* Glutathione / Glutathione disulfide (RC00011)

[Pathways]
* Glutathione metabolism (map00480)
* Metabolic pathways (map01100)

[Enzymes]
* glutathione---CoA-glutathione transhydrogenase (EC 1.8.4.3)

[Cross-references]
* RHEA: 13128
